Functional roles, each with the reactions it catalyses.

Phosphoribulokinase (EC 2.7.1.19)
  rxn01111: ATP + D-Ribulose5-phosphate <=> ADP + H+ + D-Ribulose 1,5-bisphosphate
Hydroxyacylglutathione hydrolase (EC 3.1.2.6)
  rxn01274: H2O + (R)-S-Lactoylglutathione => GSH + H+ + D-Lactate
2',3'-cyclic-nucleotide 2'-phosphodiesterase (EC 3.1.4.16)
  rxn02521: H2O + 2',3'-Cyclic AMP => H+ + 3'-AMP
  rxn02522: H2O + 2',3'-Cyclic UMP => H+ + 3'-UMP
  rxn02762: H2O + 2',3'-Cyclic CMP => H+ + 3'-CMP
  rxn03483: H2O + 2',3'-Cyclic GMP => H+ + Gp
Phosphoribosylglycinamide formyltransferase (EC 2.1.2.2)
  rxn03004: 10-Formyltetrahydrofolate + GAR <=> H+ + Tetrahydrofolate + N-Formyl-GAR
Trk system potassium uptake protein trkA
  rxn05596: H+ [outside] + K+ [inside] <=> H+ [inside] + K+ [outside]

Name of this SEED subsystem: Glutathione-regulated potassium-efflux system and associated functions
Class: Potassium metabolism